MNXR196526: reaction in the MetaNetX namespace

Reaction: cinnamoyl-CoA + a reduced two electron carrier = 3-phenylpropanoyl-CoA + Acceptor
Not balanced or not checked.

The same reaction in each source database:
- ModelSEED rxn44817: Acceptor + 3-phenylpropionyl-CoA = Cinnamoyl-CoAs + Donor-H2
